Ganglioside GD1a(NeuAc/NeuGc)(d18:1(4E))

SwissLipids class SLM:000758407.
Synonyms: N-acetyl-alpha-neuraminosyl-(2->3)-beta-D-galactosyl-(1->3)-N-acetyl-beta-D-galactosaminyl-(1->4)-[alpha-N-glycoloylneuraminosyl-(2->3)]-beta-D-galactosyl-(1->4)-beta-D-glucosyl-(1<->1')-ceramide(d18:1(4E))(2-)
Parent class: N-acetyl-alpha-neuraminosyl-(2->3)-beta-D-galactosyl-(1->3)-N-acetyl-beta-D-galactosaminyl-(1->4)-[alpha-N-glycoloylneuraminosyl-(2->3)]-beta-D-galactosyl-(1->4)-beta-D-glucosyl-(11')-ceramide(2-)
Formula: C67H111N4O40R
SMILES: [C@@]1(O[C@H]2[C@H]([C@H](O[C@H]([C@@H]2O)O[C@@H]3[C@H](O[C@@H](OC[C@@H]([C@@H](/C=C/CCCCCCCCCCCCC)O)NC(=O)*)[C@@H]([C@H]3O)O)CO)CO)O[C@H]4[C@@H]([C@H]([C@@H](O)[C@H](O4)CO)O[C@@H]5O[C@@H]([C@@H]([C@@H]([C@H]5O)O[C@]6(O[C@]([C@@H]([C@H](C6)O)NC(C)=O)([C@@H]([C@@H](CO)O)O)[H])C([O-])=O)O)CO)NC(C)=O)(O[C@]([C@H](NC(=O)CO)[C@H](C1)O)([C@@H]([C@H](O)CO)O)[H])C([O-])=O
ChEBI: CHEBI:142031
Lipid structures in the class: 85